GTP cyclohydrolase IIa
EC 3.5.4.29
Class: Hydrolases > Acting on carbon-nitrogen bonds, other than peptide bonds > In cyclic amidines
Systematic name: GTP 8,9-hydrolase (phosphate-forming)

## Reaction
GTP + 3 H2O = 2-amino-5-formylamino-6-(5-phospho-D-ribosylamino)pyrimidin-4(3H)-one + 2 phosphate

## Reactions in KEGG
GTP + 3 H2O <=> 2-Amino-5-formylamino-6-(5-phospho-D-ribosylamino)pyrimidin-4(3H)-one + 2 Orthophosphate (R07306)

## Substrates
GTP; H2O

## Products
2-amino-5-formylamino-6-(5-phospho-D-ribosylamino)pyrimidin-4(3H)-one; phosphate

## Pathways
Riboflavin metabolism (map00740)
Metabolic pathways (map01100)

## Comment
Requires Mg2+. This enzyme catalyses the hydrolysis of the imidazole ring of guanosine 5'-triphosphate, N7-methylguanosine 5'-triphosphate or inosine 5'-triphosphate. Xanthosine 5'-triphosphate and ATP are not substrates. It also catalyses the hydrolysis of diphosphate to form two equivalents of phosphate. Unlike GTP cyclohydrolase II (EC 3.5.4.25), this enzyme does not release formate, but does hydrolyse the diphosphate from GTP to phosphate.

## Orthologs
GTP cyclohydrolase IIa (gch3, K08096)

## History
EC 3.5.4.29 created 2003, modified 2011

## References
Graham DE et al. A member of a new class of GTP cyclohydrolases produces formylaminopyrimidine nucleotide monophosphates. Biochemistry 41:15074-84 (2002) PMID:12475257
